2,3-bis(palmitoyloxy)-2-propyl-1-palmitoylcysteine
Homo sapiens, Comparative Toxicogenomics Database, MeSH C069172

2,3-bis(palmitoyloxy)-2-propyl-1-palmitoylcysteine results in increased expression of mRNA:
- PTGS2 (PMID 14966191)

Interactions in context:
- Particulate Matter promotes the reaction [2,3-bis(palmitoyloxy)-2-propyl-1-palmitoylcysteine results in increased expression of PTGS2 mRNA] (PMID 14966191)
- Vehicle Emissions promotes the reaction [2,3-bis(palmitoyloxy)-2-propyl-1-palmitoylcysteine results in increased expression of PTGS2 mRNA] (PMID 14966191)
